Regulated entity: ARPC1B
Type: protein
Organism: Homo sapiens
Identifier: O15143
Protein name: Actin-related protein 2/3 complex subunit 1B

Curated causal relations that act on it:
AURKA (Aurora kinase A) up-regulates the activity of ARPC1B by phosphorylation at Thr21 (HAWNKDRtQIAICPN).
  Evidence (PMID 20603326; Homo sapiens): Aurora A phosphorylates Arpc1b on threonine 21, and expression of Arpc1b but not a nonphosphorylatable Arpc1b mutant in mammalian cells leads to Aurora A kinase activation and abnormal centrosome amplification in a Pak1-independent manner.

PAK1 (Serine/threonine-protein kinase PAK 1) up-regulates ARPC1B by phosphorylation at Thr21 (HAWNKDRtQIAICPN).
  Evidence (PMID 14749719; Homo sapiens): The formation of new branched actin filament networks at the cell cortex of migrating cells is choreographed by the actin-related protein (arp) 2/3 complex. Despite the fundamental role of the arp2/3 complex in actin nucleation and branching, upstream signals that control the functions of p41-arc, a putative regulatory component of the mammalian arp2/3 complex. Pak1 phosphorylation of p41-arc regulates its localization with the arp2/3 complex in the cortical nucleation regions of cells. Pak1 phosphorylates p41-arc on threonine 21